2-Oxo-glutaric acid + L-Isoleucine = L-Glutamic acid + (R)-2-Oxo-3-methyl-pentanoic acid ( Valine,Leucine and Isoleucine degradation )

Organism: Homo sapiens
Source: INOH (Pathway Commons 12) MI0036894

Steps:

(1) Transference
Equation: 2-Oxo-glutaric acid + L-Isoleucine <=> L-Glutamic acid + (R)-2-Oxo-3-methyl-pentanoic acid
Location: cell
Enzyme or catalyst: BCAT1 | BCAT2
Where:
  (R)-2-Oxo-3-methyl-pentanoic acid = (R)-3-methyl-2-oxovaleric acid

Members (2): BCAT1, BCAT2